Compound: (4R,7S)-7-Isopropyl-4-methyloxepan-2-one
KEGG compound C18027
Also called: (4R,7S)-4-Methyl-7-(1-methylethyl)-2-oxepanone; Mentholactone

## Properties
* Formula: C10H18O2
* Exact mass: 170.1307
* Mol weight: 170.25

## Reactions
* (-)-Menthone + NADPH + H+ + Oxygen <=> (4R,7S)-7-Isopropyl-4-methyloxepan-2-one + NADP+ + H2O (R08925, EC 1.14.13.105)

## Pathways
* Monoterpenoid biosynthesis (map00902)
* Biosynthesis of secondary metabolites (map01110)

## Classification
* Lipids > PR  Prenol lipids > PR01 Isoprenoids > PR0102 C10 isoprenoids (monoterpenes) > PR010209 Menthane monoterpenoids

## Cross-references
* CAS: 68330-67-6
* PubChem: 96024247
* ChEBI: 50250
* LIPIDMAPS: LMPR0102090054
* KNApSAcK: C00000838
* J-GLOBAL: J334.144E
